Pathway figure: Identification of miRNA-mRNA Modules in Colorectal Cancer Using Rough Hypercuboid Based Supervised Clustering
Paper: Identification of miRNA-mRNA Modules in Colorectal Cancer Using Rough Hypercuboid Based Supervised Clustering. Sushmita Paul, et al. Sci Rep. 2017;7:42809. PMC5318911, F7
Text mining of the figure suggests these Homo sapiens genes: APC, CTNNB1, ACF, BAD, CASP9, RHO, CASP3, DCC, SMAD4, MSH6, BAX

Caption: . The colorectal cancer pathway.
